# alpha-mannosidase
EC 3.2.1.24
Class: Hydrolases > Glycosylases > Glycosidases, i.e. enzymes that hydrolyse O- and S-glycosyl compounds
Systematic name: alpha-D-mannoside mannohydrolase
Also called: alpha-D-mannosidase; p-nitrophenyl-alpha-mannosidase; alpha-D-mannopyranosidase; 1,2-alpha-mannosidase; 1,2-alpha-D-mannosidase; exo-alpha-mannosidase

[Reaction]
* Hydrolysis of terminal, non-reducing alpha-D-mannose residues in alpha-D-mannosides

[Reactions in KEGG]
* G00309 + H2O <=> G00319 + D-Mannose (R08717)
* G00595 + H2O <=> G00971 + D-Mannose (R08718)

[Pathways]
* Other glycan degradation (map00511)

[Comment]
* Also hydrolyses alpha-D-lyxosides and heptopyranosides with the same configuration at C-2, C-3 and C-4 as mannose.

[Orthologs]
* alpha-mannosidase (MAN2C1, K01191): human MAN2C1; budding yeast AMS1; Arabidopsis AT3G26720, AT5G13980, AT5G66150
* epididymis-specific alpha-mannosidase (MAN2B2, K12312): human MAN2B2
* lysosomal alpha-mannosidase (MAN2B1, LAMAN, K12311): human MAN2B1

[History]
* EC 3.2.1.24 created 1961

[References]
* Li YT. Presence of alpha-D-mannosidic linkage in glycoproteins. Liberation of d-mannose from various glycoproteins by alpha-mannosidase isolated from jack bean meal. J Biol Chem 241:1010-2 (1966) PMID:5905120
* Winchester B. Role of alpha-D-mannosidases in the biosynthesis and catabolism of glycoproteins. Biochem Soc Trans 12:522-4 (1984) PMID:6428944
